MNXR205568: reaction in the MetaNetX namespace

Reaction: NADH + diphosphate + propanoyl-CoA + AMP + alpha-CEHC + H2O2 = 5'-Carboxy-alpha-chromanol + ATP + CoA + O2 + NAD(+)
Not balanced or not checked.
Compounds:
- NADH (MNXM10; chebi:57945), C21H27N7O14P2, charge -2, SMILES NC(=O)C1=CN([C@@H]2O[C@H](COP(=O)([O-])OP(=O)([O-])OC[C@H]3O[C@@H](N4C=NC5=C4N=CN=C5N)[C@H](O)[C@@H]3O)[C@@H](O)[C@H]2O)C=CC1
- diphosphate (MNXM11; chebi:33019), HO7P2, charge -3, SMILES [H]OP(=O)([O-])OP(=O)([O-])[O-]
- propanoyl-CoA (MNXM1364266; chebi:57392), C24H36N7O17P3S, charge -4, SMILES CCC(=O)SCCNC(=O)CCNC(=O)[C@H](O)C(C)(C)COP(=O)([O-])OP(=O)([O-])OC[C@H]1O[C@@H](N2C=NC3=C2N=CN=C3N)[C@H](O)[C@@H]1OP(=O)([O-])[O-]
- AMP (MNXM728294; chebi:456215), C10H12N5O7P, charge -2, SMILES NC1=NC=NC2=C1N=CN2[C@@H]1O[C@H](COP(=O)([O-])[O-])[C@@H](O)[C@H]1O
- alpha-CEHC (MNXM730635; chebi:88427), C16H22O4, charge 0, SMILES CC1=C(C)C2=C(CCC(C)(CCC(=O)O)O2)C(C)=C1O
- H2O2 (MNXM732620; chebi:16240), H2O2, charge 0, SMILES [H]OO[H]
- 5'-Carboxy-alpha-chromanol (MNXM37803; chebi:172549), C19H28O4, charge 0, SMILES CC1=C(C)C2=C(CC[C@@](C)(CCCC(C)C(=O)O)O2)C(C)=C1O
- ATP (MNXM3; chebi:30616), C10H12N5O13P3, charge -4, SMILES NC1=NC=NC2=C1N=CN2[C@@H]1O[C@H](COP(=O)([O-])OP(=O)([O-])OP(=O)([O-])[O-])[C@@H](O)[C@H]1O
- CoA (MNXM727276; chebi:57287), C21H32N7O16P3S, charge -4, SMILES CC(C)(COP(=O)([O-])OP(=O)([O-])OC[C@H]1O[C@@H](N2C=NC3=C2N=CN=C3N)[C@H](O)[C@@H]1OP(=O)([O-])[O-])[C@@H](O)C(=O)NCCC(=O)NCCS
- O2 (MNXM735438; chebi:15379), O2, charge 0, SMILES O=O
- NAD(+) (MNXM8; chebi:57540), C21H26N7O14P2, charge -1, SMILES NC(=O)C1=CC=C[N+]([C@@H]2O[C@H](COP(=O)([O-])OP(=O)([O-])OC[C@H]3O[C@@H](N4C=NC5=C4N=CN=C5N)[C@H](O)[C@@H]3O)[C@@H](O)[C@H]2O)=C1

The same reaction in each source database:
- VMH HMR_6436: Water + O2 + h + Nicotinamide adenine dinucleotide + Coenzyme A + ATP + 5-Carboxy-Alpha-Chromanol => Nicotinamide adenine dinucleotide - reduced + Propanoyl-CoA + AMP + Diphosphate + Hydrogen peroxide + 3-carboxy-alpha-chromanol + hydroxide ion
